Automatic matches of the figure's words to Mus musculus gene names (unchecked): Ipp, di, Mall, Mal1

Caption: Carotenoid and xanthophyll biosynthesis pathway in tomato (adapted from; [,,,,]). The most important products and steps in carotenoid biosynthesis in common red tomatoes are underlined and marked with thick arrows respectively. The three regulation mechanisms are indicated with 90° rotated boxes.
Paper: Tomato as a Source of Carotenoids and Polyphenols Targeted to Cancer Prevention. Raúl Martí, et al. Cancers (Basel). 2016 Jun;8(6):58. PMC4931623, Figure 1
Pathway figure: Carotenoid and xanthophyll biosynthesis pathway in tomato (adapted from; [,,,,])
